Relations of Homo sapiens PADI1 in HumanCyc, through Pathway Commons
These relations were computed from reaction records, so a cited paper may support only one of the underlying steps.

PADI1 catalyses a step that follows the step catalysed by ADPRH [PMID 12416996]; KDM3A [PMID 12416996, 16603237, 27337104]; KDM5C [PMID 12416996, 27337104]; KDM6B [PMID 12416996, 27337104]; PARK7 [PMID 12416996, 25416785].
PADI1 catalyses a step that precedes the step catalysed by CPS1 [PMID 6249820, 7248316, 12416996]; GLUL [PMID 8551033, 9359847, 12416996]; GMPR [PMID 12416996]; GMPR2 [PMID 12416996]; GNPDA1 [PMID 12416996]; GNPDA2 [PMID 12416996].